# Ubiquitin-conjugating enzyme E2 Q1 (gene UBE2Q1, UniProt Q7Z7E8, HMDBP11990, locus 1q21.3); also called Protein NICE-5, Ubiquitin carrier protein Q1, Ubiquitin-protein ligase Q1

Organism: Homo sapiens
EC: 2.3.2.23
Specific function: Catalyzes the covalent attachment of ubiquitin to other proteins (By similarity).

## Reactions
Adenosine triphosphate + ubiquitin + protein lysine = Adenosine monophosphate + Pyrophosphate + protein N-ubiquityllysine (experimental data)

## Associated metabolites
Adenosine triphosphate; Adenosine monophosphate; Pyrophosphate

## Pathways
protein ubiquitination; Ubiquitin mediated proteolysis (map04120)

## Gene Ontology
Molecular function: ATP binding; ubiquitin-protein ligase activity